essential cell division protein FtsI; penicillin-binding protein 3 (Peptidoglycan synthase ftsI, ftsI, UniProt P0AD68)

Organism: Escherichia coli K-12
EC: 2.4.1.129

Function:
Involved in penicillin binding. Cell wall formation. Essential for the formation of a septum of the murein sacculus. Synthesis of cross-linked peptidoglycan from the lipid intermediates.

Reactions catalysed:
 a peptidoglycan dimer (meso-diaminopimelate containing) => D-Alanine + a peptidoglycan with D,D cross-links (meso-diaminopimelate containing)

Reactions it takes part in:
Peptidoglycan D,D-transpeptidase FtsI => essential cell division protein FtsI; penicillin-binding protein 3